MNXR122702: reaction in the MetaNetX namespace

Reaction: 4-(1-methylpyrrolidin-2-yl)-3-oxobutanoate + an alkane = 4-(1-methyl-2-pyrrolidinyl)-3-oxobutanoate methyl ester + a demethylated methyl acceptor
Not balanced or not checked.
Compounds:
- 4-(1-methylpyrrolidin-2-yl)-3-oxobutanoate (MNXM10153; chebi:234325), C9H15NO3, charge 0, SMILES C[NH+]1CCCC1CC(=O)CC(=O)[O-]
- an alkane (MNXM730253; chebi:18310), CH3*, charge 0, SMILES [*]C
- 4-(1-methyl-2-pyrrolidinyl)-3-oxobutanoate methyl ester (MNXM8139; metacycM:CPD-9773), C10H18NO3, charge 1, SMILES COC(=O)CC(=O)CC1CCC[NH+]1C
- a demethylated methyl acceptor (MNXM96057; metacycM:Demethylated-methyl-acceptors), H4*, charge 0, SMILES [H][*]([H])([H])[H]

The same reaction in each source database:
- MetaCyc RXN-9203: 4-(1-methyl-2-pyrrolidinyl)-3-oxobutanoate + a methylated methyl acceptor + H+ => 4-(1-methyl-2-pyrrolidinyl)-3-oxobutanoate methyl ester + a demethylated methyl acceptor
